# ygjJK

Organism: Escherichia coli K-12 MG1655
Source: RegulonDB 14.5
Location: 3227801-3231239, forward strand
Promoter sequences: the transcription start is the capital letter

Genes in order:
1. ygjJ (b3079): protein YgjJ
2. ygjK (b3080): glycoside hydrolase

Transcription units:
- ygjJ, ygjK. Weak evidence.
